yeast-GEM: Transport [c, e] (part 2 of 2)
Organism: Saccharomyces cerevisiae S288C
267 reactions and 119 genes.

163. 2-aminobutyrate transport (r_4356)
   H+ [extracellular] + 2-aminobutanoate [extracellular] -> H+ [cytoplasm] + 2-aminobutanoate [cytoplasm]
   Note: added after the Biolog update (PR #149); 2-aminobutanoate_N Source

164. Uridine 2'-phosphate transport in via proton symport (r_4358)
   H+ [extracellular] + uridine 2'-phosphate [extracellular] -> H+ [cytoplasm] + uridine 2'-phosphate [cytoplasm]
   Note: added after the Biolog update (PR #149); seed:rxn11403;uridine 2'-phosphate_P Source

165. 3'-UMP transport in via proton symport (r_4360)
   H+ [extracellular] + 3'-UMP [extracellular] -> H+ [cytoplasm] + 3'-UMP [cytoplasm]
   Note: added after the Biolog update (PR #149); seed:rxn05480;3'-UMP_P Source

166. Gly-Met transport via proton symport (r_4361)
   H+ [extracellular] + Gly-Met [extracellular] -> H+ [cytoplasm] + Gly-Met [cytoplasm]
   Genes: DAL5 or PTR2
   Note: added after the Biolog update (PR #149); seed:rxn12552;Gly-Met_N Source

167. N-phosphocreatine transport (r_4364)
   H+ [extracellular] + N-phosphocreatine [extracellular] -> H+ [cytoplasm] + N-phosphocreatine [cytoplasm]
   Note: added after the Biolog update (PR #149); N-phosphocreatine_P Source

168. creatinine transport (r_4365)
   H+ [extracellular] + creatinine [extracellular] -> H+ [cytoplasm] + creatinine [cytoplasm]
   Note: added after the Biolog update (PR #149); N-phosphocreatine_P Source

169. L-arginine phosphate transport in/out via proton symport (r_4367)
   H+ [extracellular] + N(omega)-phospho-L-arginine [extracellular] -> H+ [cytoplasm] + N(omega)-phospho-L-arginine [cytoplasm]
   Note: added after the Biolog update (PR #149); seed:rxn05502;N(omega)-phospho-L-arginine_P Source

170. Tripolyphosphate transport in via proton symport (r_4369)
   H+ [extracellular] + triphosphate [extracellular] -> H+ [cytoplasm] + triphosphate [cytoplasm]
   Note: added after the Biolog update (PR #149); seed:rxn05717;triphosphate_P Source

171. Cytidine- 2'- Monophosphate transport in via proton symport (r_4371)
   H+ [extracellular] + cytidine 2'-phosphate [extracellular] -> H+ [cytoplasm] + cytidine 2'-phosphate [cytoplasm]
   Note: added after the Biolog update (PR #149); seed:rxn05724;cytidine 2'-phosphate_P Source

172. 2',3'-Cyclic UMP transport in via proton symport (r_4373)
   H+ [extracellular] + 2',3'-cyclic UMP [extracellular] -> H+ [cytoplasm] + 2',3'-cyclic UMP [cytoplasm]
   Note: added after the Biolog update (PR #149); seed:rxn11402;2',3'-cyclic UMP_P Source

173. 3-Sulfino-L-alanine transport via proton antiport (r_4375)
   H+ [extracellular] + 3-sulfino-L-alanine [extracellular] -> H+ [cytoplasm] + 3-sulfino-L-alanine [cytoplasm]
   Note: added after the Biolog update (PR #149); seed:rxn12567;3-sulfino-L-alanine_S Source

174. 3AMP transport via diffusion (extracellular to periplasm) (r_4377)
   3'-AMP [extracellular] <-> 3'-AMP [cytoplasm]
   Note: added after the Biolog update (PR #149); seed:rxn07973;3'-AMP_P Source

175. Palatinose transport in via proton symport (r_4379)
   H+ [extracellular] + 6-O-alpha-D-glucopyranosyl-D-fructofuranose [extracellular] -> H+ [cytoplasm] + 6-O-alpha-D-glucopyranosyl-D-fructofuranose [cytoplasm]
   Note: added after the Biolog update (PR #149); seed:rxn05629;6-O-alpha-D-glucopyranosyl-D-fructofuranose_C Source

176. Acetylcysteine transport via proton symport (r_4381)
   H+ [extracellular] + N-acetyl-L-cysteine [extracellular] -> H+ [cytoplasm] + N-acetyl-L-cysteine [cytoplasm]
   Note: added after the Biolog update (PR #149); seed:rxn12528;N-acetyl-L-cysteine_S Source

177. etrathionate transport via diffusion (r_4383)
   tetrathionate [extracellular] <-> tetrathionate [cytoplasm]
   Note: added after the Biolog update (PR #149); bigg:TETtex;tetrathionate_S Source

178. 5-Dehydro-D-gluconate transport via proton symport (r_4385)
   H+ [extracellular] + 5-dehydro-D-gluconate [extracellular] -> H+ [cytoplasm] + 5-dehydro-D-gluconate [cytoplasm]
   Note: added after the Biolog update (PR #149); rhea:28819;5-dehydro-D-gluconate_C Source

179. ala-L-asp-L transport via proton symport (r_4387)
   H+ [extracellular] + Ala-Asp [extracellular] -> H+ [cytoplasm] + Ala-Asp [cytoplasm]
   Genes: DAL5 or PTR2
   Note: added after the Biolog update (PR #149); seed:rxn12628;Ala-Asp_N Source

180. 2',3'-Cyclic CMP transport in via proton symport (r_4389)
   H+ [extracellular] + 2',3'-cyclic CMP [extracellular] -> H+ [cytoplasm] + 2',3'-cyclic CMP [cytoplasm]
   Note: added after the Biolog update (PR #149); seed:rxn11401;2',3'-cyclic CMP_P Source

181. Methanol diffusion (r_4391)
   methanol [cytoplasm] -> methanol [extracellular]
   Note: added after the Biolog update (PR #149); rhea:34871;methyl alpha-D-glucopyranoside_C Source

182. alpha-Methyl-D-glucoside transport via proton symport (r_4392)
   H+ [extracellular] + methyl alpha-D-glucopyranoside [extracellular] -> H+ [cytoplasm] + methyl alpha-D-glucopyranoside [cytoplasm]
   Note: added after the Biolog update (PR #149); seed:rxn12524;methyl alpha-D-glucopyranoside_C Source | MetaNetX ID curated (PR #220)

183. D-tagatose uptake via diffusion (r_4395)
   D-tagatose [extracellular] <-> D-tagatose [cytoplasm]
   Genes: HXT15 or HXT7 or HXT6 or HXT3 or HXT13 or HXT10 or HXT4 or HXT1 or HXT5 or HXT8 or HXT9 or HXT16 or HXT2 or HXT17 or HXT11
   Note: added after the Biolog update (PR #149); D-tagatose_C Source

184. Ala-Gln transport via proton symport (r_4398)
   H+ [extracellular] + Ala-Gln [extracellular] -> H+ [cytoplasm] + Ala-Gln [cytoplasm]
   Genes: DAL5 or PTR2
   Note: added after the Biolog update (PR #149); seed:rxn12568;Ala-Gln_N Source

185. Ala-Thr transport via proton symport (extracellular to cytosol) (r_4402)
   H+ [extracellular] + Ala-Thr [extracellular] -> H+ [cytoplasm] + Ala-Thr [cytoplasm]
   Genes: DAL5 or PTR2
   Note: added after the Biolog update (PR #149); Ala-Thr_N Source

186. Gly-Asn transport via proton symport (extracellular to cytosol) (r_4404)
   H+ [extracellular] + Gly-Asn [extracellular] -> H+ [cytoplasm] + Gly-Asn [cytoplasm]
   Genes: DAL5 or PTR2
   Note: added after the Biolog update (PR #149); Gly-Asn_N Source

187. glycerol 1-phosphate transport (r_4405)
   glycerol 1-phosphate [extracellular] <-> glycerol 1-phosphate [cytoplasm]
   Note: added after the Biolog update (PR #149); glycerol 1-phosphate_P Source

188. D-O-Phosphoserine transport in/out via proton symport (r_4406)
   H+ [extracellular] + O-phosphonatooxy-D-serine(2-) [extracellular] -> H+ [cytoplasm] + O-phosphonatooxy-D-serine(2-) [cytoplasm]
   Note: added after the Biolog update (PR #149); seed:rxn05639;O-phosphonatooxy-D-serine(2-)_P Source

189. L-alanyl-L-glutamate transport in via proton symport (r_4408)
   H+ [extracellular] + Ala-Glu [extracellular] -> H+ [cytoplasm] + Ala-Glu [cytoplasm]
   Genes: DAL5 or PTR2
   Note: added after the Biolog update (PR #149); rhea:35131;Ala-Glu_N Source

190. L-Cysteate transport via proton symport (r_4419)
   H+ [extracellular] + L-cysteate [extracellular] -> H+ [cytoplasm] + L-cysteate [cytoplasm]
   Note: added after the Biolog update (PR #149); seed:rxn12602;L-cysteate_S Source

191. 2-Hydroxyethanesulfonate transport via proton symport (r_4421)
   H+ [extracellular] + 2-hydroxyethane-1-sulfonate [extracellular] -> H+ [cytoplasm] + 2-hydroxyethane-1-sulfonate [cytoplasm]
   Note: added after the Biolog update (PR #149); seed:rxn12535;2-hydroxyethane-1-sulfonate_S Source

192. 3-Oxalomalate transport via proton symport (r_4422)
   H+ [extracellular] + 3-oxalomalate(3-) [extracellular] -> H+ [cytoplasm] + 3-oxalomalate(3-) [cytoplasm]
   Note: added after the Biolog update (PR #149); seed:rxn12545;3-oxalomalate(3-)_C Source

193. Gly-Gln transport via proton symport (r_4424)
   H+ [extracellular] + Gly-Gln [extracellular] -> H+ [cytoplasm] + Gly-Gln [cytoplasm]
   Genes: DAL5 or PTR2
   Note: added after the Biolog update (PR #149); seed:rxn12555;Gly-Gln_N Source

194. N-Acetylmethionine transport via proton symport (r_4427)
   H+ [extracellular] + N(alpha)-acetyl-L-methionine [extracellular] -> H+ [cytoplasm] + N(alpha)-acetyl-L-methionine [cytoplasm]
   Note: added after the Biolog update (PR #149); seed:rxn12570;N(alpha)-acetyl-L-methionine_S Source

195. Phosphotyrosine transport via proton symport (r_4428)
   H+ [extracellular] + O(4)-phospho-L-tyrosine [extracellular] -> H+ [cytoplasm] + O(4)-phospho-L-tyrosine [cytoplasm]
   Note: added after the Biolog update (PR #149); seed:rxn12580;O(4)-phospho-L-tyrosine_P Source

196. Ala-His transport via proton symport (r_4429)
   H+ [extracellular] + Ala-His [extracellular] -> H+ [cytoplasm] + Ala-His [cytoplasm]
   Genes: DAL5 or PTR2
   Note: added after the Biolog update (PR #149); seed:rxn12594;Ala-His_N Source

197. thymidine 3-monophosphate transport (r_4433)
   thymidine 3'-monophosphate [extracellular] <-> thymidine 3'-monophosphate [cytoplasm]
   Note: added after the Biolog update (PR #149); thymidine 3'-monophosphate_P Source

198. thymidine 5-monophosphate transport (r_4434)
   thymidine 5'-monophosphate [extracellular] <-> thymidine 5'-monophosphate [cytoplasm]
   Note: added after the Biolog update (PR #149); thymidine 5'-monophosphate_P Source

199. Gly-Glu transport via proton symport (extracellular to cytosol) (r_4437)
   H+ [extracellular] + Gly-Glu [extracellular] -> H+ [cytoplasm] + Gly-Glu [cytoplasm]
   Genes: DAL5 or PTR2
   Note: added after the Biolog update (PR #149); Gly-Glu_N Source

200. 23cGMP transport via diffusion (extracellular to periplasm) (r_4443)
   2',3'-cyclic GMP [extracellular] <-> 2',3'-cyclic GMP [cytoplasm]
   Note: added after the Biolog update (PR #149); seed:rxn07927;2',3'-cyclic GMP_P Source

201. D-Glycerate 2-phosphate transport in/out via proton symport (r_4444)
   H+ [extracellular] + 2-phospho-D-glyceric acid [extracellular] -> 2-phospho-D-glyceric acid [cytoplasm] + H+ [cytoplasm]
   Note: added after the Biolog update (PR #149); seed:rxn05474;2-phospho-D-glyceric acid_P Source

202. 3-Phospho-D-glycerate transport in/out via proton symport (r_4445)
   H+ [extracellular] + 3-phosphonato-D-glycerate(3-) [extracellular] -> 3-phosphonato-D-glycerate(3-) [cytoplasm] + H+ [cytoplasm]
   Note: added after the Biolog update (PR #149); seed:rxn05479;3-phosphonato-D-glycerate(3-)_P Source

203. D-glucose 1-phosphate transport via diffusion (r_4446)
   D-glucose 1-phosphate [extracellular] <-> D-glucose 1-phosphate [cytoplasm]
   Note: added after the Biolog update (PR #149); seed:rxn08545;D-glucose 1-phosphate_P Source

204. carbamoyl phosphate nuclear transport via diffusion (r_4447)
   carbamoyl phosphate [extracellular] <-> carbamoyl phosphate [cytoplasm]
   Note: added after the Biolog update (PR #149); seed:rxn09823;carbamoyl phosphate_P Source

205. Met-Ala transport via proton symport (extracellular to cytosol) (r_4448)
   H+ [extracellular] + Met-Ala [extracellular] -> H+ [cytoplasm] + Met-Ala [cytoplasm]
   Genes: DAL5 or PTR2
   Note: added after the Biolog update (PR #149); Met-Ala_N Source

206. O-Phospho-L-serine transport in via proton symport (r_4450)
   H+ [extracellular] + 3-phospho-serine [extracellular] -> 3-phospho-serine [cytoplasm] + H+ [cytoplasm]
   Note: added after the Biolog update (PR #149); seed:rxn05640;3-phospho-serine_P Source

207. GMP transport via proton symport (r_4451)
   H+ [extracellular] + GMP [extracellular] -> GMP [cytoplasm] + H+ [cytoplasm]
   Note: added after the Biolog update (PR #149); seed:rxn05471;GMP_P Source

208. myo-inositol phosphate transport via diffusion (extracellular to periplasm) (r_4452)
   myo-inositol hexakisphosphate [extracellular] <-> myo-inositol hexakisphosphate [cytoplasm]
   Note: added after the Biolog update (PR #149); seed:rxn08925;myo-inositol hexakisphosphate_P Source

209. D-glucose 6-phosphate transport (r_4453)
   D-glucose 6-phosphate [extracellular] <-> D-glucose 6-phosphate [cytoplasm]
   Note: added after the Biolog update (PR #149); bigg:G6Ptex;D-glucose 6-phosphate_P Source | MetaNetX ID curated (PR #220)

210. UMP transport (r_4454)
   UMP [extracellular] <-> UMP [cytoplasm]
   Note: added after the Biolog update (PR #149); rhea:27926;UMP_P Source

211. Phosphoenolpyruvate transport in via proton symport (r_4455)
   H+ [extracellular] + phosphoenolpyruvate [extracellular] -> H+ [cytoplasm] + phosphoenolpyruvate [cytoplasm]
   Note: added after the Biolog update (PR #149); seed:rxn05630;phosphoenolpyruvate_P Source

212. Mannose 6-phosphate transport via diffusion (extracellular to periplasm) (r_4456)
   D-mannose 6-phosphate [extracellular] <-> D-mannose 6-phosphate [cytoplasm]
   Note: added after the Biolog update (PR #149); seed:rxn08880;D-mannose 6-phosphate_P Source

213. O-Phosphoryl-Ethanolamine transport in via proton symport (r_4457)
   H+ [extracellular] + O-phosphoethanolamine [extracellular] -> H+ [cytoplasm] + O-phosphoethanolamine [cytoplasm]
   Genes: DNF2
   Note: added after the Biolog update (PR #149); seed:rxn05716;O-phosphoethanolamine_P Source

214. 6-Phospho-D-gluconate transport in/out via proton symport (r_4458)
   H+ [extracellular] + 6-phospho-D-gluconate [extracellular] -> 6-phospho-D-gluconate [cytoplasm] + H+ [cytoplasm]
   Note: added after the Biolog update (PR #149); seed:rxn05482;6-phospho-D-gluconate_P Source

215. MAN1P transport in/out via proton symport (r_4459)
   H+ [extracellular] + D-mannose 1-phosphate [extracellular] -> D-mannose 1-phosphate [cytoplasm] + H+ [cytoplasm]
   Note: added after the Biolog update (PR #149); seed:rxn05609;D-mannose 1-phosphate_P Source

216. Pyrophosphate transport in via proton symport (r_4460)
   2 H+ [extracellular] + diphosphate [extracellular] -> diphosphate [cytoplasm] + 2 H+ [cytoplasm]
   Note: added after the Biolog update (PR #149); seed:rxn11395;diphosphate_P Source

217. Choline phosphate intracellular transport (r_4461)
   choline phosphate [extracellular] <-> choline phosphate [cytoplasm]
   Note: added after the Biolog update (PR #149); choline phosphate_P Source

218. thiosulfate transport (r_4462)
   thiosulfate [extracellular] <-> thiosulfate [cytoplasm]
   Note: added after the Biolog update (PR #149); rhea:32807;thiosulfate_S Source

219. AMP transport in/out via proton symport (r_4463)
   H+ [extracellular] + AMP [extracellular] -> AMP [cytoplasm] + H+ [cytoplasm]
   Note: added after the Biolog update (PR #149); seed:rxn05497;AMP_P Source

220. 23cAMP transport via diffusion (extracellular to periplasm) (r_4464)
   2',3'-cyclic AMP [extracellular] <-> 2',3'-cyclic AMP [cytoplasm]
   Note: added after the Biolog update (PR #149); seed:rxn07925;2',3'-cyclic AMP_P Source

221. Adenosine- 2'-Monophosphate transport in via proton symport (r_4465)
   H+ [extracellular] + adenosine 2'-phosphate [extracellular] -> adenosine 2'-phosphate [cytoplasm] + H+ [cytoplasm]
   Note: added after the Biolog update (PR #149); seed:rxn05721;CMP_P Source

222. CMP transport in/out via proton symport (r_4466)
   H+ [extracellular] + CMP [extracellular] -> CMP [cytoplasm] + H+ [cytoplasm]
   Note: added after the Biolog update (PR #149); seed:rxn05525;CMP_P Source

223. D-glucosamine transport via diffusion (extracellular to periplasm) (r_4467)
   D-Glucosamine [extracellular] <-> D-Glucosamine [cytoplasm]
   Note: added after the Biolog update (PR #149); seed:rxn08593;D-Glucosamine_C Source

224. 2-deoxy-D-ribose transport (r_4468)
   2-deoxy-D-ribose [extracellular] <-> 2-deoxy-D-ribose [cytoplasm]
   Genes: HXT7 or HXT4
   Note: added after the Biolog update (PR #149); 2-deoxy-D-ribose_C Source

225. L-Citrulline transport in via proton symport (r_4469)
   H+ [extracellular] + L-citrulline [extracellular] -> H+ [cytoplasm] + L-citrulline [cytoplasm]
   Genes: GAP1
   Note: added after the Biolog update (PR #149); seed:rxn05674;L-citrulline_N Source

226. Dihydroxyacetone transport via facilitated diffusion (r_4470)
   glycerone [extracellular] <-> glycerone [cytoplasm]
   Note: added after the Biolog update (PR #149); seed:rxn05532;glycerone_C Source

227. Ala-Leu transport via proton symport (extracellular to cytosol) (r_4471)
   H+ [extracellular] + Ala-Leu [extracellular] -> H+ [cytoplasm] + Ala-Leu [cytoplasm]
   Genes: DAL5 or PTR2
   Note: added after the Biolog update (PR #149); Ala-Leu_N Source

228. L-alanylglycine transport via proton antiport (r_4473)
   H+ [extracellular] + Ala-Gly [extracellular] -> H+ [cytoplasm] + Ala-Gly [cytoplasm]
   Genes: DAL5 or PTR2
   Note: added after the Biolog update (PR #149); seed:rxn12625;Ala-Gly_N Source

229. N-acetyl-L-glutamate transport (r_4475)
   N-acetyl-L-glutamate [extracellular] <-> N-acetyl-L-glutamate [cytoplasm]
   Note: added after the Biolog update (PR #149); N-acetyl-L-glutamate_N Source

230. Lipoamide transport via proton symport (r_4477)
   H+ [extracellular] + lipoamide [extracellular] -> H+ [cytoplasm] + lipoamide [cytoplasm]
   Note: added after the Biolog update (PR #149); seed:rxn12577;lipoamide_S Source

231. L-methionine S-oxide transport via diffusion (extracellular) (r_4478)
   L-Methionine S-oxide [extracellular] <-> L-Methionine S-oxide [cytoplasm]
   Note: added after the Biolog update (PR #149); seed:rxn08915;L-Methionine S-oxide_S Source

232. Cysteamine transport via proton antiport (r_4480)
   H+ [extracellular] + cysteamine [extracellular] -> H+ [cytoplasm] + cysteamine [cytoplasm]
   Note: added after the Biolog update (PR #149); seed:rxn12622;cysteamine S-phosphate_P Source

233. Acetoacetate transport via diffusion (r_4493)
   acetoacetate [extracellular] <-> acetoacetate [cytoplasm]
   Genes: AQR1
   Note: added after the Biolog update (PR #149); rhea:29751;acetoacetate_C Source

234. Ca(2+) transport (r_4587)
   H+ [extracellular] + Ca(2+) [extracellular] -> H+ [cytoplasm] + Ca(2+) [cytoplasm]
   Genes: SMF1
   Note: added for BiomassUpdate (PR #174)

235. chloride transport (r_4588)
   chloride [extracellular] <-> chloride [cytoplasm]
   Genes: BOR1
   Note: added for BiomassUpdate (PR #174)

236. Cu2(+) transport (r_4589)
   H+ [extracellular] + Cu2(+) [extracellular] -> H+ [cytoplasm] + Cu2(+) [cytoplasm]
   Genes: SMF1
   Note: added for BiomassUpdate (PR #174)

237. Mn(2+) transport (r_4590)
   H+ [extracellular] + Mn(2+) [extracellular] -> H+ [cytoplasm] + Mn(2+) [cytoplasm]
   Genes: ALR1
   Note: added for BiomassUpdate (PR #174)

238. Zn(2+) transport (r_4591)
   H+ [extracellular] + Zn(2+) [extracellular] -> H+ [cytoplasm] + Zn(2+) [cytoplasm]
   Genes: ZRT1 or ZRT2
   Note: added for BiomassUpdate (PR #174)

239. Mg(2+) transport (r_4592)
   H+ [extracellular] + Mg(2+) [extracellular] -> H+ [cytoplasm] + Mg(2+) [cytoplasm]
   Genes: HIP1 or ALR1
   Note: added for BiomassUpdate (PR #174)

240. ethyl hexanoate transport (r_4639)
   ethyl hexanoate [cytoplasm] <-> ethyl hexanoate [extracellular]
   Note: added for FA ester pathways (PR #190)

241. ethyl octanoate transport (r_4640)
   ethyl octanoate [cytoplasm] <-> ethyl octanoate [extracellular]
   Note: added for FA ester pathways (PR #190)

242. ethyl butanoate transport (r_4641)
   ethyl butanoate [cytoplasm] <-> ethyl butanoate [extracellular]
   Note: added for FA ester pathways (PR #190)

243. hexyl acetate transport (r_4642)
   hexyl acetate [cytoplasm] -> hexyl acetate [extracellular]
   Note: added for FA ester pathways (PR #190)

244. ethyl decanoate transport (r_4643)
   ethyl decanoate [cytoplasm] -> ethyl decanoate [extracellular]
   Note: added for FA ester pathways (PR #190)

245. propanal transport, cytosol (r_4656)
   propanal [cytoplasm] <-> propanal [extracellular]
   Note: added for FA ester pathways (PR #190)

246. 1-propyl alcohol transport, cytosol (r_4657)
   propanol [cytoplasm] <-> propanol [extracellular]
   Note: added for FA ester pathways (PR #190)

247. methional transport, cytosol (r_4665)
   methional [cytoplasm] <-> methional [extracellular]
   Note: added for FA ester pathways (PR #190)

248. methionol transport, cytosol (r_4666)
   methionol [cytoplasm] <-> methionol [extracellular]
   Note: added for FA ester pathways (PR #190)

249. (4-hydroxyphenyl)acetaldehyde transport, cytosol (r_4674)
   (4-hydroxyphenyl)acetaldehyde [cytoplasm] <-> (4-hydroxyphenyl)acetaldehyde [extracellular]
   Note: added for FA ester pathways (PR #190)

250. tyrosol transport, cytosol (r_4675)
   tyrosol [cytoplasm] <-> tyrosol [extracellular]
   Note: added for FA ester pathways (PR #190)

251. tyrosyl acetate transport (r_4688)
   tyrosyl acetate [cytoplasm] -> tyrosyl acetate [extracellular]
   Note: added for FA ester pathways (PR #190)

252. methionyl acetate transport (r_4691)
   methionyl acetate [cytoplasm] -> methionyl acetate [extracellular]
   Note: added for FA ester pathways (PR #190)

253. propyl acetate transport (r_4694)
   propyl acetate [cytoplasm] -> propyl acetate [extracellular]
   Note: added for FA ester pathways (PR #190)

254. ethyl propionate transport (r_4698)
   ethyl propionate [cytoplasm] -> ethyl propionate [extracellular]
   Genes: AQR1 or JEN1
   Note: added for FA ester pathways (PR #190)

255. ethyl-(2S)-lactate transport (r_4726)
   ethyl (2S)-lactate [cytoplasm] <-> ethyl (2S)-lactate [extracellular]
   Note: Volatile esters and polyphosphate curation (PR #337)

256. ethyl-(2R)-lactate transport (r_4728)
   ethyl (2R)-lactate [cytoplasm] <-> ethyl (2R)-lactate [extracellular]
   Note: Volatile esters and polyphosphate curation (PR #337)

257. diethyl-succinate transport (r_4730)
   diethyl succinate [cytoplasm] <-> diethyl succinate [extracellular]
   Note: Volatile esters and polyphosphate curation (PR #337)

258. monoethyl-succinate transport (r_4732)
   monoethyl succinate [cytoplasm] <-> monoethyl succinate [extracellular]
   Note: Volatile esters and polyphosphate curation (PR #337)

259. ethyl-benzoate transport (r_4734)
   ethyl benzoate [cytoplasm] <-> ethyl benzoate [extracellular]
   Note: Volatile esters and polyphosphate curation (PR #337)

260. ethyl-pyruvate transport (r_4736)
   ethyl pyruvate [cytoplasm] <-> ethyl pyruvate [extracellular]
   Note: Volatile esters and polyphosphate curation (PR #337)

261. benzyl-acetate transport (r_4738)
   benzyl acetate [cytoplasm] <-> benzyl acetate [extracellular]
   Note: Volatile esters and polyphosphate curation (PR #337)

262. ethyl-isobutyrate transport (r_4740)
   ethyl isobutyrate [cytoplasm] <-> ethyl isobutyrate [extracellular]
   Note: Volatile esters and polyphosphate curation (PR #337)

263. ethyl-2-methylbutyrate transport (r_4742)
   ethyl 2-methylbutyrate [cytoplasm] <-> ethyl 2-methylbutyrate [extracellular]
   Note: Volatile esters and polyphosphate curation (PR #337)

264. choline transport (r_1125)
   choline [extracellular] + H+ [extracellular] -> choline [cytoplasm] + H+ [cytoplasm]
   Genes: HNM1

265. Protein PNS1 (pH nine-sensitive protein 1) (r_4332)
   choline [cytoplasm] <-> choline [extracellular]
   Genes: PNS1
   Note: added after new annotation (PR #142)

266. glycerol transport (r_1171)
   glycerol [extracellular] + H+ [extracellular] -> glycerol [cytoplasm] + H+ [cytoplasm]
   Genes: STL1 or GUP1 or GUP2
   Evidence: PMID 15703210, 21623372

267. glycerol transport via channel (r_1172)
   glycerol [cytoplasm] -> glycerol [extracellular]
   Genes: AQY3 or FPS1